Organism: Homo sapiens

Regulation collected from pathway and interaction resources:
- IL12B (Interleukin-12 subunit beta) activates [this gene product] [CellCall, CellTalkDB, Fantom5, Guide2Pharma, HINT, InnateDB, Ramilowski2015, STRING, Wang, connectomeDB2020, iTALK; PMID 17587057, 29287995, 33606986, 38287195, 12023369]
- IL23A (Interleukin-23 subunit alpha) activates [this gene product] [CellCall, CellTalkDB, Fantom5, Guide2Pharma, HINT, HPMR, HPRD, InnateDB, KEGG, Lit-BM-17, Ramilowski2015, SIGNOR, STRING, SignaLink3, UniProt, Wang, connectomeDB2020, iTALK; PMID 12023369, 29287995, 33606986, 38287195, 23331499]
- IL12RB1 (Interleukin-12 receptor subunit beta-1) activates [this gene product] [HINT, HPRD, InnateDB, Wang; PMID 12023369, 38287195]
- CNTN1 (Contactin-1) acts on [this gene product] [Cellinker; PMID 32589946]
- JAK2 (Tyrosine-protein kinase JAK2) activates [this gene product] [HPRD, PhosphoPoint, Wang; PMID 12023369]
- TYK2 (Non-receptor tyrosine-protein kinase TYK2) activates [this gene product] [Cellinker, Wang; PMID 12023369]
- Signalling regulators without a cited paper, each inhibits [this gene product]: CBL, CBLB, CBLC, IFNG, PTPN6, SOCS1, SOCS2, SOCS3, SOCS4, SOCS5, SOCS7 [Wang]
- FOXP3 (Forkhead box protein P3) regulates transcription of [this gene product] [HTRIdb; PMID 20554955]
- RORC (Nuclear receptor ROR-gamma) induces transcription of [this gene product] [ExTRI, NTNU.Curated; PMID 20486123]
- Transcription factors without a cited paper, each regulates transcription of [this gene product]: SMAD4 [JASPAR, KEGG, DoRothEA confidence C]; STAT3 [ENCODE-distal, KEGG]
- hsa-miR-125a-3p targets the mRNA of [this gene product] [miRTarBase; PMID 25863684]
- Binding partners, no direction known: SMAD2 [KEGG]

Intercellular roles and location: adhesion, cell adhesion, cell surface, extracellular, intracellular, plasma membrane, plasma membrane transmembrane, receptor, transmembrane, transmembrane predicted
SignaLink pathways: JAK/STAT

Target: IL23R
Identifier: Q5VWK5
Protein name: Interleukin-23 receptor